Perazine
KEGG drug group DG00881

[Class]
* Neuropsychiatric agent
* DG03200  Antipsychotic agent
* DG01905  Phenothiazine antipsychotics

[Members]
* D01412  Perazine maleate (JAN)
* D01860  Perazine dimalonate (JAN)
* D02608  Perazine fendizoate (JAN)

[Comment]
* ATC code: N05AB10
